L-cysteine biosynthesis in Lactobacillus acidophilus

Class: Amino-acid biosynthesis

Sub-pathway: L-cysteine from L-serine
Step 1 of 2: Serine O-acetyltransferase, gene metA, UniProt A0A1D3PCK2, EC 2.3.1.30, 2.3.1.31
  L-serine + acetyl-CoA = O-acetyl-L-serine + CoA [RHEA:24560] PMID:28581482
  L-homoserine + acetyl-CoA = O-acetyl-L-homoserine + CoA [RHEA:13701] PMID:28581482
  Location: Cytoplasm
  Function: Transfers an acetyl group from acetyl-CoA to L-serine, forming acetyl-L-serine. In vitro, also has homoserine acetyl transferase activity.
